MNXR177838: C52-alpha-meroacyl-[acp] synthetase

Reaction: a C52-alpha-meroacyl-[acp] + ATP = C52-alpha-meroacyl-adenylate + ADP + ACP + phosphate
Not balanced or not checked.
EC numbers: 2.3.1.86 (fatty-acyl-CoA synthase system)

The same reaction in each source database:
- ModelSEED rxn26646 (C52-alpha-meroacyl-[acp] synthetase; RXN1G-3993.c): ATP + a C52-alpha-meroacyl-[acp] = ADP + Phosphate + ACP + CPD1G-124
